Pathway: Ubiquitin activation
Organism: Homo sapiens
SIGNOR pathway: SIGNOR-PU

Causal relations, from stimulus to outcome:
UBA6 (Ubiquitin-like modifier-activating enzyme 6) is a component of Ub:E1 (UBA6 substrate) (complex).
  Evidence (PMID 24816100; Homo sapiens): The activation of ubiquitin by the ubiquitin-activating enzyme Uba1 (E1) constitutes the first step in the covalent modification of target proteins with ubiquitin. This activation is a three-step process in which ubiquitin is adenylated at its C-terminal glycine, followed by the covalent attachment of ubiquitin to a catalytic cysteine residue of Uba1 and the subsequent adenylation of a second ubiquitin.

UBA1 (Ubiquitin-like modifier-activating enzyme 1) is a component of Ub:E1 (UBA1 substrate) (complex).
  Evidence (PMID 24816100; Homo sapiens): The activation of ubiquitin by the ubiquitin-activating enzyme Uba1 (E1) constitutes the first step in the covalent modification of target proteins with ubiquitin. This activation is a three-step process in which ubiquitin is adenylated at its C-terminal glycine, followed by the covalent attachment of ubiquitin to a catalytic cysteine residue of Uba1 and the subsequent adenylation of a second ubiquitin.

Ubiquitin (protein family: UBB, UBC, RPS27A, UBA52) is a component of Ub:E1 (UBA1 substrate) (complex).
  Evidence (PMID 24816100; Homo sapiens): The activation of ubiquitin by the ubiquitin-activating enzyme Uba1 (E1) constitutes the first step in the covalent modification of target proteins with ubiquitin. This activation is a three-step process in which ubiquitin is adenylated at its C-terminal glycine, followed by the covalent attachment of ubiquitin to a catalytic cysteine residue of Uba1 and the subsequent adenylation of a second ubiquitin.

Ubiquitin (protein family) is a component of Ub:E1 (UBA6 substrate) (complex).
  Evidence (PMID 24816100; Homo sapiens): The activation of ubiquitin by the ubiquitin-activating enzyme Uba1 (E1) constitutes the first step in the covalent modification of target proteins with ubiquitin. This activation is a three-step process in which ubiquitin is adenylated at its C-terminal glycine, followed by the covalent attachment of ubiquitin to a catalytic cysteine residue of Uba1 and the subsequent adenylation of a second ubiquitin.

E2 conjugating enzyme (protein family: UBE2L5, UBE2C, UBE2L6, UBE2A, UBE2D1, UBE2E1, UBE2G2, UBE2D3, UBE2M, UBE2K, UBE2N, UBE2G1, UBE2H, UBE2D2, UBE2B, UBE2I, UBE2L3, UBE2V1, UBE2V2, UBE2S, UBE2NL, UBE2U, UBE2R2, UBE2Q1, UBE2J2, UBE2Q2, UBE2E3, UBE2W, UBE2E2, UBE2Z, UBE2T, BIRC6, UBE2D4, UBE2J1) is a component of Ub:E2 (complex).
  Evidence (PMID 34199813; Homo sapiens): The ubiquitination process is mediated sequentially by three classes of enzymes consisting of a Ub-activating enzyme E1, a Ub-conjugating enzyme E2, and a Ub ligase E3. Ub is first activated by E1 in an adenosine 5′-triphosphate (ATP)-dependent manner t

HECT E3 ligase (protein family: WWP2, AREL1, UBR5, HERC2, NEDD4, UBE3A, TRIP12, HERC3, UBE3C, HERC1, HERC4, HECTD3, HECTD2, HECW1, G2E3, UBE3B, HUWE1, HERC6, HACE1, ITCH, NEDD4L, WWP1, SMURF2, SMURF1, HECW2, HERC5, HECTD1, HECTD4) is a component of Ub:HECT_E3 (complex).
  Evidence (PMID 34199813; Homo sapiens): The ubiquitination process is mediated sequentially by three classes of enzymes consisting of a Ub-activating enzyme E1, a Ub-conjugating enzyme E2, and a Ub ligase E3. Ub is first activated by E1 in an adenosine 5′-triphosphate (ATP)-dependent manner to form a thioester-linked E1‒Ub conjugate. The activated Ub is then delivered to an E2 enzyme via a transthiolation reaction. Finally, an E3 enzyme, which can bind both a substrate and an E2‒Ub conjugate, mediates the covalent linkage of Ub to the target protein as a tag.

RING E3 ligase (protein family: TMEM129, MEX3A, TRIM43B, RNF222, TRIM49B, TRIM64, TRIM64B, TRIM75, TRIM64C, RFPL4A, MARCHF11, NEURL1B, RNF212B, TRIM49D1, RNF223, RFPL4AL1, TRIM77, RNF225, RNF103, TRAF5, PEX12, TRIM38, KMT2D, MDM4, TRIM24, MID1, RNF113A, O34567, PJA2, SIAH2, PRKN, MGRN1, MARCHF6, PEX10, TRIM13, RNF40, TRIM3, MYCBP2, RFPL1, RFPL2, RFPL3, NEURL1, RNF8, LTN1, UBOX5, TRIM37, UBE4B, ZFPL1, ARIH2, CNOT4, TRIM49, TRIM49C, RNF224, TRIM27, RAG1, TRIM21, CBL, PEX2, PML, BMI1, PCGF2, TRIM23, BRCA1, VPS41, RNF144A, MNAT1, TTC3, RBX1, RNF4, XIAP, MDM2, MECOM, RING1, TRIM26, TRAF2, NFX1, TRIM32, MKRN3, TRAF3, RLF, CBLB, MAP3K1, MKRN4P, BIRC3, BIRC2, RAPSN, UBE4A, TRIM25, HLTF, SHPRH, LONRF1, LONRF2, RNF151, TRIM71, ZXDC, PCGF3, RNF212, TRIM60, LONRF3, TRIM61, RNFT1, MARCHF8, DCST1, RNF187, RC3H1, MEX3C, RNF220, RNF20, OBI1, RNF123, RNF213, RNF43, TRIM68, PLAG1, TRIM40, RFWD3, TRIM65, WDR59, TRAF7, LRSAM1, NHLRC1, Q6ZMK1, PDZRN4, TRIM72, RNF19B, MEX3B, RNF111, NFXL1, RNF207, RNF165, TRIM67, RFPL4B, CBLL1, RNF44, MAEA, RNF144B, TRIM46, BRAP, IRF2BP2, RBBP6, SH3RF1, PCGF5, RNF180, SYVN1, MARCHF3, ZNF598, TRIM74, TRIM73, DTX2, TRIM69, MEX3D, RNF130, TRIM50, DTX1, DZIP3, MARCHF9, MIB1, IRF2BP1, RNF135, SIAH1, SIAH3, TRIM59, CUL9, TRIM48, TRIM42, IHO1, TRIM22, RNF168, RNF113B, VPS8, LNX2, RNF175, RNF10, RNF182, RNF148, CBLL2, RNF152, DTX3, TRIML1, WDSUB1, MARCHF10, ZNF511, RNF149, RNF169, RNF214, ZNRF1, ZSWIM2, KMT2C, TRIM58, PJA1, ZNRF2, COP1, LNX1, RNF217, MARCHF1, DTX3L, RNF128, SH3RF2, SH3RF3, RNF139, NSMCE1, TRIM41, RNF138, RNF141, RNF133, ZNRF4, MYLIP, RFFL, RNF34, TRIM63, MUL1, RNF166, TRIM52, MIB2, RNF25, TRIM43, BIRC7, RNF183, RSPRY1, NEURL3, RNF31, CHFR, RNF125, RNFT2, TRIM11, RMND5B, RNF185, RNF170, ZNF521, TRIM47, RNF145, BIRC8, RCHY1, UHRF2, RNF157, UHRF1, RNF2, SCAF11, CGRRF1, BARD1, RNF5, TRIM56, TRIM51, PCGF1, TRAF4, RNF126, TRIM62, TRAIP, PHF7, RNF17, RNF26, PCGF6, TRIM34, RBCK1, ZNF341, TRIM54, TRIM55, TRIM8, TRIM31, TRIM15, TRIM9, TRIM7, TRIM6, TRIM5, TRIM4, TRIM2, UNK, MKRN2, RNF32, RNF38, RNF208, IRF2BPL, VPS11, RNF39, RNF41, RNF167, RMND5A, TRIM45, RNF121, MARCHF7, UNKL, RNF122, RC3H2, Q9HC17, TRIM39, CCNB1IP1, TRIM36, TOPORS, RAD18, RNF146, RLIM, FANCL, RNF216, MARCHF5, RNF186, ANAPC11, BFAR, KCMF1, MARCHF2, RNF181, PHRF1, VPS18, MARCHF4, ANKIB1, RNF7, RNF14, TRIM10, MKRN1, MID2, AMFR, RNF150, ZNRF3, CBLC, RNF112, PLAGL1, TRIM33, TRIM35, PDZRN3, RNF24, RNF6, DTX4, ZBTB12, RNF11, TRAF6, RNF115, ARIH1, RNF114, TRIM17, RNF215) is a component of Ub:RING_E3 (complex).
  Evidence (PMID 34199813; Homo sapiens): The ubiquitination process is mediated sequentially by three classes of enzymes consisting of a Ub-activating enzyme E1, a Ub-conjugating enzyme E2, and a Ub ligase E3. Ub is first activated by E1 in an adenosine 5′-triphosphate (ATP)-dependent manner to form a thioester-linked E1‒Ub conjugate. The activated Ub is then delivered to an E2 enzyme via a transthiolation reaction. Finally, an E3 enzyme, which can bind both a substrate and an E2‒Ub conjugate, mediates the covalent linkage of Ub to the target protein as a tag.

RBR E3 ligase (protein family: PRKN, ARIH2, RNF144A, RNF144B, CUL9, RNF31, RBCK1, RNF19A, RNF216, ANKIB1, RNF14, ARIH1) is a component of Ub:RBR_E3 (complex).
  Evidence (PMID 34199813; Homo sapiens): The ubiquitination process is mediated sequentially by three classes of enzymes consisting of a Ub-activating enzyme E1, a Ub-conjugating enzyme E2, and a Ub ligase E3. Ub is first activated by E1 in an adenosine 5′-triphosphate (ATP)-dependent manner to form a thioester-linked E1‒Ub conjugate. The activated Ub is then delivered to an E2 enzyme via a transthiolation reaction. Finally, an E3 enzyme, which can bind both a substrate and an E2‒Ub conjugate, mediates the covalent linkage of Ub to the target protein as a tag.

UCHL3 (Ubiquitin carboxyl-terminal hydrolase isozyme L3) up-regulates the quantity of Ubiquitin (protein family) by cleavage.
  Evidence (PMID 26235645; Homo sapiens, HeLa cell): Here we provide data suggesting that two of the four mammalian ubiquitin precursors, UBA52 and UBA80, are processed mostly post-translationally whereas the other two, UBB and UBC, probably undergo a combination of co- and post-translational processing. Using an unbiased biochemical approach we found that UCHL3, USP9X, USP7, USP5 and Otulin/Gumby/FAM105b are by far the most active DUBs acting on these precursors.

USP5 (Ubiquitin carboxyl-terminal hydrolase 5) up-regulates the quantity of Ubiquitin (protein family) by cleavage.
  Evidence (PMID 26235645; Homo sapiens, HeLa cell): Here we provide data suggesting that two of the four mammalian ubiquitin precursors, UBA52 and UBA80, are processed mostly post-translationally whereas the other two, UBB and UBC, probably undergo a combination of co- and post-translational processing. Using an unbiased biochemical approach we found that UCHL3, USP9X, USP7, USP5 and Otulin/Gumby/FAM105b are by far the most active DUBs acting on these precursors.

USP9X (Ubiquitin carboxyl-terminal hydrolase 9X) up-regulates the quantity of Ubiquitin (protein family) by cleavage.
  Evidence (PMID 26235645; Homo sapiens, HeLa cell): Here we provide data suggesting that two of the four mammalian ubiquitin precursors, UBA52 and UBA80, are processed mostly post-translationally whereas the other two, UBB and UBC, probably undergo a combination of co- and post-translational processing. Using an unbiased biochemical approach we found that UCHL3, USP9X, USP7, USP5 and Otulin/Gumby/FAM105b are by far the most active DUBs acting on these precursors.

USP7 (Ubiquitin C-terminal hydrolase 7) up-regulates the quantity of Ubiquitin (protein family) by cleavage.
  Evidence (PMID 26235645; Homo sapiens, HeLa cell): Here we provide data suggesting that two of the four mammalian ubiquitin precursors, UBA52 and UBA80, are processed mostly post-translationally whereas the other two, UBB and UBC, probably undergo a combination of co- and post-translational processing. Using an unbiased biochemical approach we found that UCHL3, USP9X, USP7, USP5 and Otulin/Gumby/FAM105b are by far the most active DUBs acting on these precursors.

OTULIN (Ubiquitin thioesterase otulin) up-regulates the quantity of Ubiquitin (protein family) by cleavage.
  Evidence (PMID 26235645; Homo sapiens, HeLa cell): Here we provide data suggesting that two of the four mammalian ubiquitin precursors, UBA52 and UBA80, are processed mostly post-translationally whereas the other two, UBB and UBC, probably undergo a combination of co- and post-translational processing. Using an unbiased biochemical approach we found that UCHL3, USP9X, USP7, USP5 and Otulin/Gumby/FAM105b are by far the most active DUBs acting on these precursors.

Ub:E1 (UBA1 substrate) (complex: UBA1, Ubiquitin) up-regulates the activity of E2 conjugating enzyme (protein family) by ubiquitination.
  Evidence (PMID 34199813; Homo sapiens): The ubiquitination process is mediated sequentially by three classes of enzymes consisting of a Ub-activating enzyme E1, a Ub-conjugating enzyme E2, and a Ub ligase E3. Ub is first activated by E1 in an adenosine 5′-triphosphate (ATP)-dependent manner t

Ub:E1 (UBA6 substrate) (complex: UBA6, Ubiquitin) up-regulates the activity of E2 conjugating enzyme (protein family) by ubiquitination.
  Evidence (PMID 34199813; Homo sapiens): The ubiquitination process is mediated sequentially by three classes of enzymes consisting of a Ub-activating enzyme E1, a Ub-conjugating enzyme E2, and a Ub ligase E3. Ub is first activated by E1 in an adenosine 5′-triphosphate (ATP)-dependent manner t

Ub:E2 (complex: E2 conjugating enzyme, Ubiquitin) up-regulates the activity of HECT E3 ligase (protein family) by ubiquitination.
  Evidence (PMID 34199813; Homo sapiens): The ubiquitination process is mediated sequentially by three classes of enzymes consisting of a Ub-activating enzyme E1, a Ub-conjugating enzyme E2, and a Ub ligase E3. Ub is first activated by E1 in an adenosine 5′-triphosphate (ATP)-dependent manner t

Ub:E2 (complex) up-regulates the activity of RBR E3 ligase (protein family) by ubiquitination.
  Evidence (PMID 34199813; Homo sapiens): The ubiquitination process is mediated sequentially by three classes of enzymes consisting of a Ub-activating enzyme E1, a Ub-conjugating enzyme E2, and a Ub ligase E3. Ub is first activated by E1 in an adenosine 5′-triphosphate (ATP)-dependent manner t

Ub:E2 (complex) up-regulates the activity of RING E3 ligase (protein family) by ubiquitination.
  Evidence (PMID 34199813; Homo sapiens): The ubiquitination process is mediated sequentially by three classes of enzymes consisting of a Ub-activating enzyme E1, a Ub-conjugating enzyme E2, and a Ub ligase E3. Ub is first activated by E1 in an adenosine 5′-triphosphate (ATP)-dependent manner t

Ub:HECT_E3 (complex: HECT E3 ligase, Ubiquitin) up-regulates Protein_ubiquitination (phenotype) (indirect).
  Evidence (PMID 34199813; Homo sapiens): The ubiquitination process is mediated sequentially by three classes of enzymes consisting of a Ub-activating enzyme E1, a Ub-conjugating enzyme E2, and a Ub ligase E3. Ub is first activated by E1 in an adenosine 5′-triphosphate (ATP)-dependent manner to form a thioester-linked E1‒Ub conjugate. The activated Ub is then delivered to an E2 enzyme via a transthiolation reaction. Finally, an E3 enzyme, which can bind both a substrate and an E2‒Ub conjugate, mediates the covalent linkage of Ub to the target protein as a tag.

Ub:RING_E3 (complex: RING E3 ligase, Ubiquitin) up-regulates Protein_ubiquitination (phenotype) (indirect).
  Evidence (PMID 34199813; Homo sapiens): The ubiquitination process is mediated sequentially by three classes of enzymes consisting of a Ub-activating enzyme E1, a Ub-conjugating enzyme E2, and a Ub ligase E3. Ub is first activated by E1 in an adenosine 5′-triphosphate (ATP)-dependent manner to form a thioester-linked E1‒Ub conjugate. The activated Ub is then delivered to an E2 enzyme via a transthiolation reaction. Finally, an E3 enzyme, which can bind both a substrate and an E2‒Ub conjugate, mediates the covalent linkage of Ub to the target protein as a tag.

Ub:RBR_E3 (complex: RBR E3 ligase, Ubiquitin) up-regulates Protein_ubiquitination (phenotype) (indirect).
  Evidence (PMID 34199813; Homo sapiens): The ubiquitination process is mediated sequentially by three classes of enzymes consisting of a Ub-activating enzyme E1, a Ub-conjugating enzyme E2, and a Ub ligase E3. Ub is first activated by E1 in an adenosine 5′-triphosphate (ATP)-dependent manner to form a thioester-linked E1‒Ub conjugate. The activated Ub is then delivered to an E2 enzyme via a transthiolation reaction. Finally, an E3 enzyme, which can bind both a substrate and an E2‒Ub conjugate, mediates the covalent linkage of Ub to the target protein as a tag.

Genes: AMFR, ANAPC11, ANKIB1, AREL1, ARIH1, ARIH2, ARK2C, BARD1, BFAR, BIRC2, BIRC3, BIRC6, BIRC7, BIRC8, BMI1, BRAP, BRCA1, CBL, CBLB, CBLC, CBLL1, CBLL2, CCNB1IP1, CGRRF1, CHFR, CNOT4, COP1, CUL9, DCST1, DTX1, DTX2, DTX3, DTX3L, DTX4, DZIP3, FANCL, G2E3, HACE1, HECTD1, HECTD2, HECTD3, HECTD4, HECW1, HECW2, HERC1, HERC2, HERC3, HERC4, HERC5, HERC6, HLTF, HUWE1, IHO1, IRF2BP1, IRF2BP2, IRF2BPL, ITCH, KCMF1, KMT2C, KMT2D, LNX1, LNX2, LONRF1, LONRF2, LONRF3, LRSAM1, LTN1, MAEA, MAP3K1, MARCHF1, MARCHF10, MARCHF11, MARCHF2, MARCHF3, MARCHF4, MARCHF5, MARCHF6, MARCHF7, MARCHF8, MARCHF9, MDM2, MDM4, MECOM, MEX3A, MEX3B, MEX3C, MEX3D, MGRN1, MIB1, MIB2, MID1, MID2, MKRN1, MKRN2, MKRN3, MKRN4P, MNAT1, MUL1, MYCBP2, MYLIP, NEDD4, NEDD4L, NEURL1, NEURL1B, NEURL3, NFX1, NFXL1, NHLRC1, NSMCE1, O34567, OBI1, OTULIN, PCGF1, PCGF2, PCGF3, PCGF5, PCGF6, PDZRN3, PDZRN4, PEX10, PEX12, PEX2, PHF7, PHRF1, PJA1, PJA2, PLAG1, PLAGL1, PML, PRKN, Q6ZMK1, Q9HC17, RAD18, RAG1, RAPSN, RBBP6, RBCK1, RBX1, RC3H1, RC3H2, RCHY1, RFFL, RFPL1, RFPL2, RFPL3, RFPL4A, RFPL4AL1, RFPL4B, RFWD3, RING1, RLF, RLIM, RMND5A, RMND5B, RNF10, RNF103, RNF11, RNF111, RNF112, RNF113A, RNF113B, RNF114, RNF115, RNF121, RNF122, RNF123, RNF125, RNF126, RNF128, RNF130, RNF133, RNF135, RNF138, RNF139, RNF14, RNF141, RNF144A, RNF144B, RNF145, RNF146, RNF148, RNF149, RNF150, RNF151, RNF152, RNF157, RNF166, RNF167, RNF168, RNF169, RNF17, RNF170, RNF175, RNF180, RNF181, RNF182, RNF183, RNF185, RNF186, RNF187, RNF19A, RNF19B, RNF2, RNF20, RNF207, RNF208, RNF212, RNF212B, RNF213, RNF214, RNF215, RNF216, RNF217, RNF220, RNF222, RNF223, RNF224, RNF225, RNF24, RNF25, RNF26, RNF31, RNF32, RNF34, RNF38, RNF39, RNF4, RNF40, RNF41, RNF43, RNF44, RNF5, RNF6, RNF7, RNF8, RNFT1, RNFT2, RPS27A, RSPRY1, SCAF11, SH3RF1, SH3RF2, SH3RF3, SHPRH, SIAH1, SIAH2, SIAH3, SMURF1, SMURF2, SYVN1, TMEM129, TOPORS, TRAF2, TRAF3, TRAF4, TRAF5, TRAF6, TRAF7, TRAIP, TRIM10, TRIM11, TRIM13, TRIM15, TRIM17, TRIM2, TRIM21, TRIM22, TRIM23, TRIM24, TRIM25, TRIM26, TRIM27, TRIM3, TRIM31, TRIM32, TRIM33, TRIM34, TRIM35, TRIM36, TRIM37, TRIM38, TRIM39, TRIM4, TRIM40, TRIM41, TRIM42, TRIM43, TRIM43B, TRIM45, TRIM46, TRIM47, TRIM48, TRIM49, TRIM49B, TRIM49C, TRIM49D1, TRIM5, TRIM50, TRIM51, TRIM52, TRIM54, TRIM55, TRIM56, TRIM58, TRIM59, TRIM6, TRIM60, TRIM61, TRIM62, TRIM63, TRIM64, TRIM64B, TRIM64C, TRIM65, TRIM67, TRIM68, TRIM69, TRIM7, TRIM71, TRIM72, TRIM73, TRIM74, TRIM75, TRIM77, TRIM8, TRIM9, TRIML1, TRIP12, TTC3, UBA1, UBA52, UBA6, UBB, UBC, UBE2A, UBE2B, UBE2C, UBE2D1, UBE2D2, UBE2D3, UBE2D4, UBE2E1, UBE2E2, UBE2E3, UBE2G1, UBE2G2, UBE2H, UBE2I, UBE2J1, UBE2J2, UBE2K, UBE2L3, UBE2L5, UBE2L6, UBE2M, UBE2N, UBE2NL, UBE2Q1, UBE2Q2, UBE2R2, UBE2S, UBE2T, UBE2U, UBE2V1, UBE2V2, UBE2W, UBE2Z, UBE3A, UBE3B, UBE3C, UBE4A, UBE4B, UBOX5, UBR5, UCHL3, UHRF1, UHRF2, UNK, UNKL, USP5, USP7, USP9X, VPS11, VPS18, VPS41, VPS8, WDR59, WDSUB1, WWP1, WWP2, XIAP, ZBTB12, ZFPL1, ZNF341, ZNF511, ZNF521, ZNF598, ZNRF1, ZNRF2, ZNRF3, ZNRF4, ZSWIM2, ZXDC